Pathway figure: Translating Dosimetry of Dibenzo[def,p]chrysene (DBC) and Metabolites Across Dose and Species Using Physiologically Based Pharmacokinetic (PBPK) Modeling
Paper: Translating Dosimetry of Dibenzo[def,p]chrysene (DBC) and Metabolites Across Dose and Species Using Physiologically Based Pharmacokinetic (PBPK) Modeling. Paritosh Pande, et al. Toxicol Appl Pharmacol. ;438:115830-115830. PMC9264404, F1

Caption: Simplified metabolic pathway of dibenzo[def,p]chrysene (DBC). Solid arrows indicate the primary metabolic pathway that is modeled in our physiologically based pharmacokinetic (PBPK) model, whereas dashed arrows indicate other secondary pathways that are not accounted for in our PBPK model. Compound names with asterisks are the chemical species that are explicitly modeled in our PBPK model.
